An enzyme

Reactions in KEGG:
  Pratensein + [Reduced NADPH---hemoprotein reductase] + Oxygen <=> 5-Hydroxypseudobaptigenin + [Oxidized NADPH---hemoprotein reductase] + 2 H2O (R09602)

The enzyme described above: Transferred to 1.14.19.63
EC 1.14.21.8
Class: Oxidoreductases > Acting on paired donors, with incorporation or reduction of molecular oxygen > With NADH or NADPH as one donor, and the other dehydrogenated

Comment:
  Transferred entry: pseudobaptigenin synthase. Now EC 1.14.19.63, pseudobaptigenin synthase.

History:
  EC 1.14.21.8 created 2011, deleted 2018
